PI3K signaling pathway inhibition and antitumor immune synergistic therapy strategy
Targeting PI3K Signaling to Overcome Tumor Immunosuppression: Synergistic Strategies to Enhance Cancer Vaccine Efficacy. Ran Cui, et al. Vaccines (Basel). 2025 Mar;13(3). PMC11946485, F1

PI3K signaling pathway inhibition and antitumor immune synergistic therapy strategy. Inhibiting the PI3K signaling pathway can enhance antitumor immune response through dual regulation of immune activation and immune suppression, on the one hand activating effector immune mechanisms, and on the other hand inhibiting the function of immune-suppressive cells such as regulatory T cells (Tregs) and myeloid-derived suppressor cells (MDSCs). On this basis, tumor vaccines using tumor-associated antigens (TAAs) or tumor-specific antigens (TSAs) can enhance immune response function, while immune checkpoint inhibitors further alleviate immune suppression by blocking inhibitory signals. The synergistic application of three types of therapies significantly improves the targeted clearance efficiency of cancer cells, providing multidimensional strategic support for antitumor immunotherapy

Candidate Homo sapiens genes, from OCR of the figure and alias matching: FOXP3, STAT3, APCS, TH
